SLC35A4 (Homo sapiens): relations recorded in Comparative Toxicogenomics Database
Pathway Commons computed the links between genes from records about chemicals. Many just mean that two genes share a chemical or a treatment in the cited papers.

SLC35A4 is affected by 14-Deoxy-11,12-didehydroandrographolide [PMID 22101062]; 2-methylcholine [PMID 21179406]; CGP 52608 [PMID 28238834]; Delta(9)-tetrahydrocannabinol [PMID 29691375]; aflatoxin B1 [PMID 27153756]; all-trans-retinoic acid [PMID 33167477]; aristolochic acid A [PMID 33212167]; benzo[a]pyrene [PMID 30157460]; butanal [PMID 26079696]; cadmium atom [PMID 35301059]; cisplatin [PMID 27594783]; dicrotophos [PMID 28302478]; diuron [PMID 35967413]; ivermectin [PMID 32959892]; lead(0) [PMID 28903495]; nickel atom [PMID 14575637]; sodium arsenite [PMID 34032870]; sunitinib [PMID 31533062]; testosterone [PMID 33359661]; trichostatin A [PMID 14575637]; valproic acid [PMID 23179753]; zidovudine [PMID 24292225].
SLC35A4 is in a complex with RORA.